Regulon: BglR regulon
Organism: Listeria innocua Clip11262
Source: RegPrecise 3
Regulator type: Transcription factor
Regulation mode: repressor
Size: 6 genes in 2 operons
Method: comparative genomics reconstruction; positions are relative to the first gene's start codon
Biological process: Beta-glucosides utilization
Effector: Beta-glucoside
Regulator family: LacI
Regulator locus tag: lin1838
Regulog: BglR - Listeriaceae

Regulated operons:
Operon bglX-cbpA-bglR
  Site: TCATAGAAACGTTTCGACAA at -290 (score 6.7)
  bglX (lin1840): Beta-glucosidase (EC 3.2.1.21)
  cbpA (lin1839): Cellobiose phosphorylase (EC 2.4.1.-)
  bglR (lin1838): Transcriptional regulator for beta-glucoside utilization, LacI family
Operon bglA-bglB-bglC
  Site: TTGTCGAAACGTTTCTATGA at -158 (score 6.7)
  bglA (lin1841): Predicted beta-glucoside ABC transport system, sugar-binding protein
  bglB (lin1842): Predicted beta-glucoside ABC transport system, permease protein 1
  bglC (lin1843): Predicted beta-glucoside ABC transport system, permease protein 2
